Reaction: alpha-humulene + [Reduced NADPH---hemoprotein reductase] + O2 = 10-hydroxy-alpha-humulene + [Oxidized NADPH---hemoprotein reductase] + H2O
Not balanced or not checked.
Compounds:
- alpha-humulene (MNXM1364207; chebi:5768), C15H24, charge 0, SMILES C/C1=C\CC/C(C)=C/CC(C)(C)/C=C/C1
- [Reduced NADPH---hemoprotein reductase] (MNXM728239; keggC:C03024)
- O2 (MNXM735438; chebi:15379), O2, charge 0, SMILES O=O
- 10-hydroxy-alpha-humulene (MNXM2906; chebi:63893), C15H24O, charge 0, SMILES C/C1=C\CC(C)(C)/C=C/C(O)/C(C)=C/CC1
- [Oxidized NADPH---hemoprotein reductase] (MNXM729103; keggC:C03161)
- H2O (WATER; mnx:WATER), H2O, charge 0, SMILES [H]O[H]

The same reaction in each source database:
- KEGG: Humulene + Oxygen + [Reduced NADPH---hemoprotein reductase] <=> 10-Hydroxy-alpha-humulene + [Oxidized NADPH---hemoprotein reductase] + H2O

Names: alpha-humulene,[reduced NADPH---hemoprotein reductase]:oxygen 10-oxidoreductase; alpha-humulene 10-hydroxylase
EC numbers: 1.14.14.113 (alpha-humulene 10-hydroxylase)
Source identifiers: KEGG R09934
MetaNetX MNXR150694
